α-amyrin biosynthesis

Organism: Arabidopsis thaliana
Source: AraCyc PMN 17

Reaction steps:
1. (3S)-2,3-epoxy-2,3-dihydrosqualene => α-amyrin (EC 5.4.99.40; RXN-8434)
   enzyme: beta-amyrin synthase, encoded by AT1G78955
   enzyme: α-amyrin synthase, encoded by LUP2 (AT1G78960); evidence: PMID 11247608, 9883589. Note: The cDNA encoding the protein (AtLUP2) that catalyzes the formation of pentacyclic triterpenoids such as α- and β-amyrin and lupeol has been isolated from Arabidopsis thaliana. The protein was recombinant expressed in yeast and its molecular function classified as a β-amyrin synthase. The recombinant protein formed 85% α- and β-amyrin with β-amyrin being the predominant product and 15% lupeol [PMID 11247608]. It has been concluded that AtLUP2 is more involved in the formation of β-amyrin than in other triterpenoids such as lupeol which biosynthesis (lupeol biosynthesis) is catalyzed by AtLUP1 [PMID 9883589].

Genes (5): CAMS1, LUP2, AT1G78480, LUP5, AT1G78500

Identifier: PWY-5377
Pathway class: Triterpenoid Biosynthesis
References: PMID 11247608, 22837051

Summary:
Supporting evidence for this pathway in Arabidopsis thaliana col: Enzyme(s) that catalyzes one or more of the key reactions in this pathway were predicted in Arabidopsis thaliana col. Summary from MetaCyc: Thousands of nonsteroidal triterpenes have been identified, though functions for specific compounds remain to be determined. The triterpene α-amyrin is synthesized from oxidosqualene by a multifunctional 2,3-oxidosqualene-triterpene cyclase, Amyrin synthase LUP2. This enzyme catalyzes the cyclization, rearrangement and deprotonation of oxidosqualene to simultaneously form the triterpene compounds α-amyrin, β-amyrin, and lupeol [PMID 11247608]. In addition, the only other mixed α/β-amyrin synthase identified so far, i.e. catalyzing both α-amyrin and β-amyrin from (3S)-2,3-epoxy-2,3-dihydrosqualene in a ratio of 2.5 : 1 and therefore involved in the two triterpenoid pathways ursolate biosynthesis and oleanolate biosynthesis has been characterized from the leaf epidermome of Catharanthus roseus [PMID 22837051].
